Organism: Arabidopsis thaliana
Source: PlantGSEA

Genes (24):
XLG1, MRLK, AtNug2, EDA25, CYC3B, CYCA2;4, RRA1, TOR, FLC, RANBP1, IYO, AGL20, ADA2B, CYCA2;3, XLG3, RRA2, IMK2, UVH6, XLG2, CYCA2;1, RAB11c, SYN3, TRN2, SYN2

Set: PORTION_OF_MERISTEM_TISSUE
PO:0009013 portion of meristem tissue
Collection: other
